Organism: Yersinia pseudotuberculosis serotype O:3 (strain YPIII)

Sub-pathway: 7,8-dihydroneopterin triphosphate from GTP
Step 1 of 1: GTP cyclohydrolase 1, gene folE (YPK_2568), UniProt B1JQJ4, EC 3.5.4.16
  GTP + H2O = 7,8-dihydroneopterin 3'-triphosphate + formate + H(+) [RHEA:17473]
  Evidence for the pathway: by sequence model

Pathway: 7,8-dihydroneopterin triphosphate biosynthesis (cofactor biosynthesis) in Yersinia pseudotuberculosis serotype O:3 (strain YPIII).
